EC 2.7.2.2: carbamate kinase (BRENDA) (part 1 of 2)
Reaction: ATP + Carbamate = ADP + Carbamoyl phosphate
Class: Transferases > Transferring phosphorus-containing groups > Phosphotransferases with a carboxy group as acceptor
Synonyms: ACK, anabolic carbamyl kinase, ArcC, carbamate kinase, carbamoyl phosphokinase, carbamyl phosphokinase, catabolic carbamyl kinase, Cbk, CCK, CK, CK-like CPS, CKase, GlcK, kinase, carbamate (phosphorylating), putrescine synthase
BRENDA pathways: acetate fermentation; glycine metabolism; ornithine metabolism; purine metabolism; urea cycle
KEGG pathways: Methane metabolism; Microbial metabolism in diverse environments; Nitrogen metabolism; Purine metabolism; Pyruvate metabolism; Taurine and hypotaurine metabolism
MetaCyc pathways: (S)-lactate fermentation to propanoate, acetate and hydrogen; Bifidobacterium shunt; L-citrulline degradation; L-lysine fermentation to acetate and butanoate; acetate and ATP formation from acetyl-CoA I; acetylene degradation (anaerobic); allantoin degradation IV (anaerobic); ethanolamine utilization; gallate degradation III (anaerobic); glycine degradation (reductive Stickland reaction); guadinomine B biosynthesis; lactate fermentation to acetate, CO2 and hydrogen (Desulfovibrionales); methanogenesis from acetate; mixed acid fermentation; purine nucleobases degradation I (anaerobic); purine nucleobases degradation II (anaerobic); pyruvate fermentation to acetate II; pyruvate fermentation to acetate IV; reductive glycine pathway of autotrophic CO2 fixation; superpathway of fermentation (Chlamydomonas reinhardtii)

Protein in Enterococcus faecalis: D10 [Raijman 1973, Wang 1972]; studied in [Pillai 1980a, Pillai 1980b, Pillai 1980c]; R ATCC 8043 [Pandey 1981]; SD10 strain [Llacer 2007]; arcC1 (P0A2X7) [Hennessy 2018, Shi 2018]
Reaction and mechanism in Enterococcus faecalis: ATP + NH3 + hydrogencarbonate = ADP + carbamoyl phosphate + H2O (mechanism) [Raijman 1973, Pillai 1980a, Pillai 1980c, Pandey 1981]
Natural substrates and products in Enterococcus faecalis: physiological role [Raijman 1973]; ATP + carbamate <=> ADP + carbamoyl phosphate [Hennessy 2018]; ADP + carbamoyl phosphate <=> ATP + carbamate [Shi 2018]
Substrates and products in Enterococcus faecalis: ADP + carbamoyl phosphate <=> ATP + NH3 + CO2 [Raijman 1973, Pandey 1981]; ATP + NH3 + acetate -> ADP + ? [Raijman 1973]; ATP + NH3 + CO2 <=> ADP + carbamoyl phosphate (reaction proceeds more readily in direction of ATP synthesis) [Raijman 1973]; some carbamate kinases also utilize acetate [Raijman 1973]; ATP + NH3 + CO2 -> ADP + carbamoyl phosphate [Wang 1972, Pillai 1980a, Pillai 1980b, Pillai 1980c]; stereochemistry of binding of thiophosphate analogs of ATP and ADP [Pillai 1980a]; ATP + carbamate -> ADP + carbamoyl phosphate [Pandey 1981]; ATP + NH3 + CO2 <=> ADP + carbamoyl phosphate [Pandey 1981]; dATP + carbamate -> dADP + carbamoyl phosphate [Pandey 1981]; MgdATP2- is as effective a phosphate donor as MgATP2- [Pandey 1981]; no activity with UTP, CTP and GTP [Pandey 1981]
Cofactors in Enterococcus faecalis: biotin is not involved in reaction system [Raijman 1973]
Metals and ions in Enterococcus faecalis: Bivalent cation (required, Mg2+ is the most commonly used, enzyme from Streptococcus lactis is also fully active with Mn2+ and less so with Fe2+ and Co2+) [Raijman 1973]; Co2+ (bivalent cation required, Mg2+ is the most commonly used, enzyme from Streptococcus lactis is also fully active with Mn2+ and less so with Fe2+ and Co2+) [Raijman 1973]; Fe2+ (bivalent cation required, Mg2+ is the most commonly used, enzyme from Streptococcus lactis is also fully active with Mn2+ and less so with Fe2+ and Co2+) [Raijman 1973]; Mg2+ (bivalent cation required, Mg2+ is the most commonly used, enzyme from Streptococcus lactis is also fully active with Mn2+ and less so with Fe2+ and Co2+) [Raijman 1973]; Mn2+ (bivalent cation required, Mg2+ is the most commonly used, enzyme from Streptococcus lactis is also fully active with Mn2+ and less so with Fe2+ and Co2+) [Raijman 1973]; Mn2+ (binds weakly, one atom of Mn2+ per two subunits) [Pillai 1980c]; NMR and EPR studies of metal binding [Pillai 1980c]; Mg2+ (10 mM used in assay conditions) [Hennessy 2018]
Inhibitors (-) in Enterococcus faecalis: Cd2+ [Raijman 1973]; Cu2+ [Raijman 1973]; iodoacetamide (weak) [Raijman 1973]; p-hydroxymercuribenzoate [Raijman 1973]; Pb2+ [Raijman 1973]; Silver-Tris [Raijman 1973]; 2,3-Butanedione (in borate buffer, inactivation, implying the presence of an essential arginine) [Pillai 1980b]
KM in Enterococcus faecalis: 1.7 mM for acetate [Raijman 1973]; 0.5 mM for dATP (pH 7.5, 35°C) [Pandey 1981]; 0.5 mM for dATP (dATP in form of MgATP2-) [Pandey 1981]; 0.62 mM for ATP (pH 7.5, 35°C) [Pandey 1981]; 0.62 mM for ATP (ATP in form of MgATP2-) [Pandey 1981]; 3.8 mM for Carbamate (cosubstrate MgdATP2-) [Pandey 1981]; 4.74 mM for Carbamate (cosubstrate MgATP2-) [Pandey 1981]
Specific activity in Enterococcus faecalis: assay for forward and reverse reaction [Raijman 1973]; 3100 µmol/min/mg [Raijman 1973]; assay [Wang 1972]
Subunits in Enterococcus faecalis: dimer (2 * 31000, deduced from amino acid composition) [Raijman 1973]; x * about 35000, SDS-PAGE [Hennessy 2018]
Molecular weight in Enterococcus faecalis: 31000 Da (2 * 31000, deduced from amino acid composition) [Raijman 1973]; 40000-45300 Da (sedimentation equilibrium method) [Raijman 1973]; 66000 Da (sedimentation data) [Raijman 1973]
Temperature optimum in Enterococcus faecalis: 80 °C [Hennessy 2018]
Thermal stability in Enterococcus faecalis: 60 °C (2 min, 85% loss of activity) [Raijman 1973]; 40 °C (there is no measurable change in catalysis after incubation at 40°C for 60 h) [Hennessy 2018]
Stability in Enterococcus faecalis: ammonium sulfate, 0.5 M, stabilizes against inactivation [Raijman 1973]; unstable in dilute solutions, even at very low temperatures [Raijman 1973]
Storage in Enterococcus faecalis: -20°C, 1 week, 50% loss of activity [Raijman 1973]
Cloning in Enterococcus faecalis: expressed in Escherichia coli BL21(DE3) cells [Hennessy 2018]
Purification in Enterococcus faecalis: Ni-affinity column chromatography [Hennessy 2018]
Application in Enterococcus faecalis: putative gene for carbamate kinase is ef0735 on the DNA strand of the Enterococcus faecalis V583 chromosome. The arginine deiminase pathway of arginine catabolism probably supplies the genes for PTC and CK but not those for the agmatine/putrescine antiporter [Llacer 2007]
Names used in Enterococcus faecalis: catabolic carbamyl kinase [Shi 2018]; CCK [Shi 2018]

Protein in Giardia intestinalis: A8BB85 [Galkin 2010]; CBK (O97438) (assemblage A isolate WB, assemblage B isolate GS/H7, and assemblage A metronidazole-resistant isolate 713M3, gene cbk) [Galkin 2014]; CBK (O97438) (gene cbk) [Lim 2013]
Reaction and mechanism in Giardia intestinalis: ATP + NH3 + hydrogencarbonate = ADP + carbamoyl phosphate + H2O (the protein residues involved in ligand binding, together with a model of the transition state, suggest that catalysis follows an in-line, predominantly dissociative, phosphotransfer reaction mechanism, and that closure of the flexible auxiliary domain is required to protect the transition state from bulk solvent. Model of the transition state, overview) [Lim 2013]
Natural substrates and products in Giardia intestinalis: ATP + NH3 + CO2 <=> ADP + carbamoyl phosphate [Galkin 2014, Lim 2013]
Substrates and products in Giardia intestinalis: ADP + carbamoyl phosphate -> ATP + NH3 + CO2 [Galkin 2010]; ATP + carbamate -> ADP + carbamoyl phosphate [Galkin 2010]; ligand binding involves conformational flexibility of an auxiliary domain (amino acid residues 123-170), which exhibits open or closed conformations or structural disorder, depending on the bound ligand [Lim 2013]
Cofactors in Giardia intestinalis: ADP [Galkin 2014, Lim 2013]; ATP [Galkin 2014, Lim 2013]; nucleotide binding structure and conformational flexibility analysis, overview [Lim 2013]
Metals and ions in Giardia intestinalis: Mg2+ (required) [Galkin 2014, Lim 2013]
Inhibitors (-) in Giardia intestinalis: Disulfiram (the anti-alcoholism drug kills the trophozoites and inhibits the enzyme. Disulfiram acts by modifying Cys-242 adjacent to the active site and cures giardiasis in mice. The compound thiocarbamoylates Cys242, a residue located at the edge of the active site. The modified Cys242 prevents a conformational transition of a loop adjacent to the ADP/ATP binding site, which is required for the stacking of Tyr245 side chain against the adenine moiety) [Galkin 2014]; metronidazole (irreversible inactivation mechanism, the thiuram compounds can circumvent the resistance mechanism that renders metronidazole ineffectiveness in drug resistance cases of giardiasis) [Galkin 2014]
KM in Giardia intestinalis: 0.035 mM for ATP (pH 7.5, 25°C) [Galkin 2010]; 0.07 mM for ADP (pH 7.5, 25°C) [Galkin 2010]; 0.085 mM for Carbamoyl phosphate (pH 7.5, 25°C) [Galkin 2010]; 43 mM for Carbamate (pH 7.5, 25°C) [Galkin 2010]
kcat in Giardia intestinalis: 43 s-1 for Carbamate (pH 7.5, 25°C) [Galkin 2010]; 319 s-1 for ADP (pH 7.5, 25°C) [Galkin 2010]; 319 s-1 for Carbamoyl phosphate (pH 7.5, 25°C) [Galkin 2010]
kcat/KM in Giardia intestinalis: 0.001 mM-1 s-1 for Carbamate (pH 7.5, 25°C) [Galkin 2010]; 70000 mM-1 s-1 for ADP (pH 7.5, 25°C) [Galkin 2010]; 85000 mM-1 s-1 for Carbamoyl phosphate (pH 7.5, 25°C) [Galkin 2010]
Function in Giardia intestinalis: metabolism (the enzyme catalyzes the final step in the arginine dihydrolase pathway converting ADP and carbamoyl phosphate to ATP and carbamate) [Galkin 2014]; mdelling of the environment of Cys242 superposed in three conformational states, the AMP-PNP bound structure, the citric acid bound structure, and the thiocarbamoylated structure, overview. Modification of Cys242 interferes with the conformational transition that accompanies nucleotide binding, whereas the citric acid binding remains unaltered and the auxiliary domain is in the closed conformation [Galkin 2014]; physiological function (carbamate kinase is an essential Giardia lamblia enzyme) [Galkin 2014]; metabolism (carbamate kinase catalyzes the last step of the essential L-arginine pathway, converting ADP and carbamoyl phosphate to ATP and ammonium carbamate) [Lim 2013]
Source tissue in Giardia intestinalis: trophozoite [Galkin 2014]
Subunits in Giardia intestinalis: the enzyme structure shows a core alpha/beta domain. A region comprising 30 amino acid residues flanking the active site is largely disordered in the crystal and has a possible role for enzyme conformational transition during catalysis [Lim 2013]
Stability in Giardia intestinalis: DTT is required to prevent the protein from aggregation [Lim 2013]
Crystal structure in Giardia intestinalis: the three-dimensional structure of carbamate kinase from the human parasite Giardia lamblia is determined at 3 A resolution. The crystals belong to the monoclinic space group P21, with unit-cell parameters a = 69.77, b = 85.41, c = 102.1 A, beta = 106.8° [Galkin 2010]; purified detagged recombinant enzyme in complex with nonhydrolyzable ATP analogue, adenosine 5'-adenylyl-beta,gamma-imidodiphosphate (AMP-PNP), and with citric acid, hanging drop vapor diffusion method, mixing of 30 mg/ml protein in 50 mM Tris-HCl, pH 8.0, 0.1 M NaCl, 5 mM MgCl2, and 1 mM DTT, with an equal volume of mother liquor containing 0.4 M ammonium citrate dibasic, pH 5.0, and 21% w/v PEG 3350, soaking of crystals in 50 mM AMP-PNP, X-ray diffraction structure determination and analysis at 2.1-2.6 A resolution [Lim 2013]
Cloning in Giardia intestinalis: gene cbk, recombinant expression in Escherichia coli strain BL21(DE3)Star as a TEV protease-cleavable, His-tagged, maltose binding protein fusion protein [Lim 2013]
Application in Giardia intestinalis: drug development (the enzyme is a good drug target and disulfiram may be repurposed as antigiardiasis drug) [Galkin 2014]; drug development (because the L-arginine pathway is essential for Giardia lamblia survival and absent in high eukaryotes including humans, the enzyme is a potential target for drug development) [Lim 2013]
Names used in Giardia intestinalis: carbamate kinase [Galkin 2010]; GlcK [Galkin 2010]; Cbk [Lim 2013]

Protein in Pyrococcus furiosus: cpkA (P95474) [Ramon-Maiques 2000, Uriarte 1999, Massant 2002, Hennessy 2018, Shi 2018]; studied in [Alcantara 2000, Massant 2005, Massant 2004]
Reaction and mechanism in Pyrococcus furiosus: ATP + NH3 + hydrogencarbonate = ADP + carbamoyl phosphate + H2O (mechanism) [Ramon-Maiques 2000]
Natural substrates and products in Pyrococcus furiosus: ADP + carbamoyl phosphate -> ATP + NH3 + CO2 (carbamate kinase with an anabolic role. The extreme living conditions of the pyrococci may render unnecessary the enzymatic synthesis of carbamate by carbamoyl-phosphate synthetase with the associated expenditure of an extra ATP molecule, as a prelude to making carbamoyl phosphate, explaining the use of carbamate kinase for carbamoyl phosphate synthesis in this organisms) [Uriarte 1999]; ATP + NH3 + CO2 -> ADP + carbamoyl phosphate (provides carbamoyl phosphate which is the precursor of the synthesis of pyrimidines and arginine) [Massant 2005]; ATP + carbamate <=> ADP + carbamoyl phosphate [Hennessy 2018, Shi 2018]
Substrates and products in Pyrococcus furiosus: ADP + carbamoyl phosphate <=> ATP + NH3 + CO2 [Ramon-Maiques 2000]; ATP + NH3 + CO2 <=> ADP + carbamoyl phosphate (carbamoyl phosphate synthetase is a carbamate synthase) [Ramon-Maiques 2000, Uriarte 1999]; ADP + carbamoyl phosphate -> ATP + NH3 + CO2 [Uriarte 1999]; ATP + NH3 + CO2 -> ADP + carbamoyl phosphate [Massant 2005, Massant 2002]
Metals and ions in Pyrococcus furiosus: Mg2+ (10 mM used in assay conditions) [Hennessy 2018]
KM in Pyrococcus furiosus: 0.001 mM for ADP (pH 8.0, 37°C) [Ramon-Maiques 2000]; 0.017 mM for ATP (pH 8.0, 37°C) [Ramon-Maiques 2000]
Function in Pyrococcus furiosus: physiological function (physically interacting with each other, carbamate kinase and ornithine carbamoyltransferase prevent thermodenaturation of carbamoyl phosphate (a precursor of pyrimidines and arginine, which is an extremely labile and potentially toxic intermediate) in the aqueous cytoplasmic environment. The carbamoyl phosphate channelling complex involves carbamate kinase, ornithine carbamoyltransferase and aspartate carbamoyltransferase) [Massant 2004]; metabolism (carbamoyl-phosphate synthetase and ornithine carbamoyltransferase form an efficient channeling cluster for carbamoyl phosphate, an extremely thermolabile and potentially toxic metabolic intermediate. Therefore, by physically interacting with each other, carbamoyl-phosphate synthetase and ornithine carbamoyltransferase prevent the thermodenaturation of carbamoyl phosphate in the aqueous cytoplasmic environment) [Massant 2002]
Variants in Pyrococcus furiosus: enzyme can replace in vivo carbamoyl phosphate synthetase of Escherichia coli [Alcantara 2000]
Subunits in Pyrococcus furiosus: dimer (homodimer, crystalline structure) [Ramon-Maiques 2000]; x * 34000, SDS-PAGE [Uriarte 1999]; dimer [Massant 2005]; x * about 40000, SDS-PAGE [Hennessy 2018]
Molecular weight in Pyrococcus furiosus: 34000 Da (x * 34000, SDS-PAGE) [Uriarte 1999]
pH optimum in Pyrococcus furiosus: 7.2 (assay at) [Massant 2002]
pH range in Pyrococcus furiosus: 7.4-11.4 (the enzyme is active over the entire pH range studied (7.4-11.4), with optimum activity at pH 9.9 and above) [Hennessy 2018]
Temperature optimum in Pyrococcus furiosus: 60 °C (assay at) [Massant 2002]; 80 °C [Hennessy 2018]
Thermal stability in Pyrococcus furiosus: 40 °C (there is no measurable change in catalysis after incubation at 40°C for 60 h) [Hennessy 2018]
Storage in Pyrococcus furiosus: 4°C, purified enzyme, 6 months, no loss of activity [Hennessy 2018]
Crystal structure in Pyrococcus furiosus: crystals of the pyrococcal enzyme grown in the absence or presence of MgATP (Fig. 7) diffracted with a conventional X-ray source to at least 2.6 and 2.0 Å resolution, respectively [Uriarte 1999]
Cloning in Pyrococcus furiosus: expression in Escherichia coli [Uriarte 1999]; expressed in Escherichia coli Rosetta(DE3) and Saccharomyces cerevisiae [Massant 2005]; expressed in Escherichia coli BL21(DE3) cells [Hennessy 2018]
Purification in Pyrococcus furiosus: recombinant protein from Saccharomyces cerevisiae [Massant 2005]; Ni-affinity column chromatography [Hennessy 2018]
Names used in Pyrococcus furiosus: CK-like CPS [Uriarte 1999]; CK [Massant 2005]; CKase [Massant 2004, Massant 2002]; ACK [Shi 2018]; anabolic carbamyl kinase [Shi 2018]

Protein in Lentilactobacillus buchneri: NCDO110 [Manca de Nadra 1986]; studied in [Manca de Nadra 1987]
Reaction and mechanism in Lentilactobacillus buchneri: ATP + NH3 + hydrogencarbonate = ADP + carbamoyl phosphate + H2O (random type reaction mechanism) [Manca de Nadra 1987]
Substrates and products in Lentilactobacillus buchneri: ADP + carbamoyl phosphate -> ATP + carbamate [Manca de Nadra 1986, Manca de Nadra 1987]; ATP + NH3 + CO2 -> ADP + carbamoyl phosphate [Manca de Nadra 1986]; ADP + carbamoyl phosphate <=> ATP + NH3 + CO2 [Manca de Nadra 1987]; ATP + NH3 + CO2 <=> ADP + carbamoyl phosphate [Manca de Nadra 1987]
Metals and ions in Lentilactobacillus buchneri: Mg2+ (Mn2+ or Mg2+ required, higher activity with Mn2+) [Manca de Nadra 1986]; Mg2+ (required) [Manca de Nadra 1987]; Mg2+ (Mn2+ is as effective as Mg2+) [Manca de Nadra 1987]; Mn2+ (can replace Mg2+) [Manca de Nadra 1987]; Mn2+ (Mn2+ as effective as Mg2+) [Manca de Nadra 1987]
Inhibitors (-) in Lentilactobacillus buchneri: AgNO3 [Manca de Nadra 1986]; ATP [Manca de Nadra 1986]; CTP [Manca de Nadra 1986]; MgADP- (competitive to ATP) [Manca de Nadra 1987]
Ki in Lentilactobacillus buchneri: 4.4 mM for CTP (plus Mg2+, 30°C, pH 5.0) [Manca de Nadra 1986]; 6.2 mM for ATP (plus Mn2+, 30°C, pH 5.0) [Manca de Nadra 1986]; 9.4 mM for ATP (plus Mg2+, 30°C, pH 5.0) [Manca de Nadra 1986]
KM in Lentilactobacillus buchneri: 0.71 mM for ADP (30°C, pH 5.0) [Manca de Nadra 1986]; 0.71 mM for ADP (ADP in form of MgADP-) [Manca de Nadra 1986]; 1.17 mM for ADP (30°C, pH 5.0) [Manca de Nadra 1986]; 1.17 mM for ADP (ADP in form of MnADP-) [Manca de Nadra 1986]; 1.53 mM for Carbamoyl phosphate (cosubstrate MnADP-, 30°C, pH 5.0) [Manca de Nadra 1986]; 1.63 mM for Carbamoyl phosphate (cosubstrate MgADP-, 30°C, pH 5.0) [Manca de Nadra 1986]; 0.57 mM for ADP (30°C, pH 5.0) [Manca de Nadra 1987]; 0.57 mM for ADP (ADP in form of MgADP-) [Manca de Nadra 1987]; 0.68 mM for ADP (30°C, pH 5.0) [Manca de Nadra 1987]; 0.68 mM for ADP (ADP in form of MnADP-) [Manca de Nadra 1987]; 1.1 mM for Carbamoyl phosphate (cosubstrate MnADP-, 30°C, pH 5.0) [Manca de Nadra 1987]; 1.43 mM for Carbamoyl phosphate (cosubstrate MgADP-, 30°C, pH 5.0) [Manca de Nadra 1987]
Specific activity in Lentilactobacillus buchneri: 59.52 µmol/min/mg [Manca de Nadra 1986]
Molecular weight in Lentilactobacillus buchneri: 97000 Da (gel electrophoresis) [Manca de Nadra 1986]
pH optimum in Lentilactobacillus buchneri: 5.4-8 (30°C, pH 5.0) [Manca de Nadra 1986]
Temperature optimum in Lentilactobacillus buchneri: 30 °C [Manca de Nadra 1986]
Storage in Lentilactobacillus buchneri: -20°C, 2 weeks, stable [Manca de Nadra 1986]

Protein in Trichomonas vaginalis: CBK (O96432) [Minotto 2000, Shaikh 2016]
Natural substrates and products in Trichomonas vaginalis: ATP + carbamate <=> ADP + carbamoyl phosphate [Shaikh 2016]
Substrates and products in Trichomonas vaginalis: ADP + carbamoyl phosphate -> ATP + carbamate [Minotto 2000]
Inhibitors (-) in Trichomonas vaginalis: (1R,2S,5S)-2-isopropyl-5-methylcyclohexanol [Shaikh 2016]; 1-Dodecanol [Shaikh 2016]; elaidic acid [Shaikh 2016]; heptadecanoic acid [Shaikh 2016]; linoleic acid [Shaikh 2016]; methyl (11Z)-11-icosen-14-ynoate [Shaikh 2016]; myristic acid [Shaikh 2016]; neophytadiene [Shaikh 2016]; palmitic acid [Shaikh 2016]; stearic acid [Shaikh 2016]
Ki in Trichomonas vaginalis: 0.04047 mM for neophytadiene (pH and temperature not specified in the publication) [Shaikh 2016]; 0.33539 mM for linoleic acid (pH and temperature not specified in the publication) [Shaikh 2016]; 0.47364 mM for (1R,2S,5S)-2-isopropyl-5-methylcyclohexanol (pH and temperature not specified in the publication) [Shaikh 2016]; 0.48556 mM for methyl (11Z)-11-icosen-14-ynoate (pH and temperature not specified in the publication) [Shaikh 2016]; 0.72112 mM for 1-Dodecanol (pH and temperature not specified in the publication) [Shaikh 2016]; 0.85567 mM for palmitic acid (pH and temperature not specified in the publication) [Shaikh 2016]; 0.90996 mM for heptadecanoic acid (pH and temperature not specified in the publication) [Shaikh 2016]; 1.71 mM for elaidic acid (pH and temperature not specified in the publication) [Shaikh 2016]; 2.36 mM for stearic acid (pH and temperature not specified in the publication) [Shaikh 2016]; 3.85 mM for myristic acid (pH and temperature not specified in the publication) [Shaikh 2016]
KM in Trichomonas vaginalis: 0.13 mM for Carbamoyl phosphate [Minotto 2000]
Specific activity in Trichomonas vaginalis: 1100 µmol/min/mg (recombinant protein) [Minotto 2000]
Subunits in Trichomonas vaginalis: dimer (x * 36000, SDS-PAGE, recombinant protein including His-tag) [Minotto 2000]; x * 33920, calculated from amino acid sequence [Shaikh 2016]
Molecular weight in Trichomonas vaginalis: 36000 Da (x * 36000, SDS-PAGE, recombinant protein including His-tag) [Minotto 2000]; 70000 Da (gel filtration, recombinant protein) [Minotto 2000]

Protein in Neurospora crassa: studied in [Davis 1965, Raijman 1973]
Reaction and mechanism in Neurospora crassa: ATP + NH3 + hydrogencarbonate = ADP + carbamoyl phosphate + H2O (mechanism) [Raijman 1973]
Natural substrates and products in Neurospora crassa: physiological role [Raijman 1973]
Substrates and products in Neurospora crassa: ATP + NH3 + bicarbonate -> ? [Davis 1965]; ATP + NH3 + CO2 -> ADP + carbamoyl phosphate [Davis 1965]; no activity with other nitrogen donors [Davis 1965]; no activity with UTP, CTP and GTP [Davis 1965]; ADP + carbamoyl phosphate <=> ATP + NH3 + CO2 [Raijman 1973]; ATP + NH3 + CO2 <=> ADP + carbamoyl phosphate (reaction proceeds more readily in direction of ATP synthesis) [Raijman 1973]; some carbamate kinases also utilize acetate [Raijman 1973]
Cofactors in Neurospora crassa: biotin is not involved in reaction system [Raijman 1973]
Metals and ions in Neurospora crassa: Mg2+ (required) [Davis 1965]; Mn2+ (can replace Mg2+) [Davis 1965]; Bivalent cation (required, Mg2+ is the most commonly used, enzyme from Streptococcus lactis is also fully active with Mn2+ and less so with Fe2+ and Co2+) [Raijman 1973]; Mg2+ [Raijman 1973]; Mn2+ [Raijman 1973]
Inhibitors (-) in Neurospora crassa: bicarbonate (slight substrate inhibition) [Davis 1965]; N-acetyl-L-glutamate and L-glutamine have no influence on activity [Davis 1965]
KM in Neurospora crassa: 1-2 mM for ATP [Davis 1965]; 4 mM for bicarbonate [Davis 1965]
Specific activity in Neurospora crassa: assay for forward and reverse reaction [Raijman 1973]; 3100 µmol/min/mg [Raijman 1973]
pH optimum in Neurospora crassa: 8.1-8.3 [Davis 1965]
Stability in Neurospora crassa: unstable in dilute solutions, even at very low temperatures [Raijman 1973]

Protein in Enterococcus faecium: studied in [Bishop 1966]; arcC1 (P0A2X7) [Marina 1998, Marina 1999]
Substrates and products in Enterococcus faecium: ATP + NH3 + CO2 -> ADP + carbamoyl phosphate [Bishop 1966]; ADP + carbamoyl phosphate <=> ATP + NH3 + CO2 [Marina 1998]; ATP + NH3 + acetate <=> ADP + ? [Marina 1998]; ATP + NH3 + CO2 <=> ADP + carbamoyl phosphate [Marina 1998]; ATP + NH3 + formate <=> ADP + ? (poor substrate) [Marina 1998]; ATP + NH3 + propionate <=> ADP + ? (poor substrate) [Marina 1998]
Inhibitors (-) in Enterococcus faecium: adenosine(5')hexaphospho(5')adenosine [Marina 1998]; adenosine(5')pentaphospho(5')adenosine [Marina 1998]; not inhibitory: adenosine(5')triphospho(5')adenosine, phosphate, phosphonoformate [Marina 1998]; Phosphonoacetate (competitive to carbamoyl phosphate) [Marina 1998]
Ki in Enterococcus faecium: 0.15 mM for Phosphonoacetate (pH 7.4, 37°C) [Marina 1998]
KM in Enterococcus faecium: 1.7 mM for acetate (pH 7.4, 37°C) [Marina 1998]
Localisation in Enterococcus faecium: soluble [Marina 1999]
Variants in Enterococcus faecium: D208A/D210A (0.1% of wild type activity) [Marina 1999]; E136A/E138A/E141A/K140A (not detrimental) [Marina 1999]
Subunits in Enterococcus faecium: x * 33000, recombinant protein, SDS-PAGE, x * 328000, deduced from gene sequence, 14 residue C-terminal sequence is important for enzyme activity [Marina 1998]; dimer (homodimer, crystalline structure) [Marina 1999]
Molecular weight in Enterococcus faecium: 33000 Da (x * 33000, recombinant protein, SDS-PAGE, x * 328000, deduced from gene sequence, 14 residue C-terminal sequence is important for enzyme activity) [Marina 1998]; 328000 Da (x * 33000, recombinant protein, SDS-PAGE, x * 328000, deduced from gene sequence, 14 residue C-terminal sequence is important for enzyme activity) [Marina 1998]
pI in Enterococcus faecium: 4.75 (isoeletric focusing, recombinant protein) [Marina 1998]
Thermal stability in Enterococcus faecium: 55 °C (unstable above) [Marina 1999]

Protein in Streptococcus pyogenes: A0A0H3BY05 (serotype M49, strain 591, gene arcC) [Hering 2013]
Natural substrates and products in Streptococcus pyogenes: ADP + carbamoyl phosphate <=> ATP + NH3 + CO2 [Hering 2013]; ATP + NH3 + CO2 <=> ADP + carbamoyl phosphate [Hering 2013]
Cofactors in Streptococcus pyogenes: ADP [Hering 2013]; ATP [Hering 2013]
Metals and ions in Streptococcus pyogenes: Mg2+ (required) [Hering 2013]
Inhibitors (-) in Streptococcus pyogenes: ATP [Hering 2013]; L-arginine (slight inhibition) [Hering 2013]; L-citrulline [Hering 2013]
KM in Streptococcus pyogenes: 0.65 mM for Carbamoyl phosphate (recombinant enzyme, pH 6.5, 37°C) [Hering 2013]; 0.72 mM for ADP (recombinant enzyme, pH 6.5, 37°C) [Hering 2013]
Function in Streptococcus pyogenes: metabolism (the enzyme is part of the the arginine deiminase system, overview) [Hering 2013]
Subunits in Streptococcus pyogenes: x * 34200, SDS-PAGE [Hering 2013]
Molecular weight in Streptococcus pyogenes: 34200 Da (x * 34200, SDS-PAGE) [Hering 2013]
pH optimum in Streptococcus pyogenes: 6.5 [Hering 2013]
Temperature optimum in Streptococcus pyogenes: 37 °C [Hering 2013]
Cloning in Streptococcus pyogenes: gene arcC, genetic organization in the arc operon, sequence comparisons, recombinant expression in Escherichia coli strain DH5alpha [Hering 2013]
Purification in Streptococcus pyogenes: recombinant enzyme from Escherichia coli strain DH5alpha by affinity chromatography on StrepTactin resin [Hering 2013]
Names used in Streptococcus pyogenes: ArcC [Hering 2013]

References:
[Davis 1965] Davis, R.H. Carbamyl phosphate synthesis in Neurospora crassa. I. Preliminary characterization of arginine-specific carbamyl phosphokinase (1965), Biochim. Biophys. Acta, 107, 44-53.
[Bishop 1966] Bishop, S.H.; Grisolia, S. Crystalline carbamate kinase (1966), Biochim. Biophys. Acta, 118, 211-218.
[Raijman 1973] Raijman, L.; Jones, M.E. Carbamate kinase (1973), The Enzymes,3rd Ed. (Boyer,P. D. ,ed. ), 9, 97-119.
[Manca de Nadra 1986] Manca de Nadra, M.C.; Nadra Chaud, C.A.; Pesce de Ruiz Holgado, A.; Oliver, G. Carbamate kinase of Lactobacillus buchneri NCDO110. I. Purification and properties (1986), Biotechnol. Appl. Biochem., 8, 46-52.
[Manca de Nadra 1987] Manca de Nadra, M.C.; Pesce de Ruiz Holgado, A.A.; Oliver, G. Carbamate kinase of Lactobacillus buchneri NCDO110. II. Kinetic studies and reaction mechanism (1987), Biotechnol. Appl. Biochem., 9, 141-145.
[Wang 1972] Wang, T.T.; Bishop, S.H.; Himoe, A. Detection of carbamate as a product of the carbamate kinase-catalyzed reaction by stopped flow spectrophotometry (1972), J. Biol. Chem., 247, 4437-4440.
[Pillai 1980a] Pillai, R.P.; Raushel, F.M.; Villafranca, J.J. Stereochemistry of binding of thiophosphate analogs of ATP and ADP to carbamate kinase, glutamine synthetase, and carbamoyl-phosphate synthetase (1980), Arch. Biochem. Biophys., 199, 7-15.
[Pillai 1980b] Pillai, R.P.; Marshall, M.; Villafranca, J.J. Modification of an essential arginine of carbamate kinase (1980), Arch. Biochem. Biophys., 199, 16-20.
[Pillai 1980c] Pillai, R.P.; Marshall, M.; Villafranca, J.J. Substrate and metal ion binding to carbamate kinase: NMR and EPR studies (1980), Arch. Biochem. Biophys., 199, 21-27.
[Pandey 1981] Pandey, V.N.; Pradhan, D.S. Reverse and forward reactions of carbamyl phosphokinase from Streptococcus faecalis R. Participation of nucleotides and reaction mechanisms (1981), Biochim. Biophys. Acta, 660, 284-292.
[Marina 1998] Marina, A.; Uriarte, M.; Barcelona, B.; Fresquet, V.; Cervera, J.; Rubio, V. Carbamate kinase from Enterococcus faecalis and Enterococcus faecium--cloning of the genes, studies on the enzyme expressed in Escherichia coli, and sequence similarity with N-acetyl-L-glutamate kinase (1998), Eur. J. Biochem., 253, 280-291.
[Ramon-Maiques 2000] Ramon-Maiques, S.; Marina, A.; Uriarte, M.; Fita, I.; Rubio, V. The 1.5 A resolution crystal structure of the carbamate kinase-like carbamoyl phosphate synthetase from the hyperthermophilic Archaeon pyrococcus furiosus, bound to ADP, confirms that this thermostable enzyme is a carbamate kinase, and provides insight into substrate binding and stability in carbamate kinases (2000), J. Mol. Biol., 299, 463-476.
[Uriarte 1999] Uriarte, M.; Marina, A.; Ramon-Maiques, S.; Fita, I.; Rubio, V. The carbamoyl-phosphate synthetase of Pyrococcus furiosus is enzymologically and structurally a carbamate kinase (1999), J. Biol. Chem., 274, 16295-16303.
[Alcantara 2000] Alcantara, C.; Cervera, J.; Rubio, V. Carbamate kinase can replace in vivo carbamoyl phosphate synthetase. Implications for the evolution of carbamoyl phosphate biosynthesis (2000), FEBS Lett., 484, 261-264.
[Marina 1999] Marina, A.; Alzari, P.M.; Bravo, J.; Uriarte, M.; Barcelona, B.; Fita, I.; Rubio, V. Carbamate kinase: new structural machinery for making carbamoyl phosphate, the common precursor of pyrimidines and arginine (1999), Protein Sci., 8, 934-940.
[Minotto 2000] Minotto, L.; Edwards, M.R.; Bagnara, A.S. Trichomonas vaginalis: characterization, expression, and phylogenetic analysis of a carbamate kinase gene sequence (2000), Exp. Parasitol., 95, 54-62.
[Massant 2005] Massant, J.; Glansdorff, N. New experimental approaches for investigating interactions between Pyrococcus furiosus carbamate kinase and carbamoyltransferases, enzymes involved in the channeling of thermolabile carbamoyl phosphate (2005), Archaea, 1, 365-373.
[Llacer 2007] Llacer, J.L.; Polo, L.M.; Tavarez, S.; Alarcon, B.; Hilario, R.; Rubio, V. The gene cluster for agmatine catabolism of Enterococcus faecalis: study of recombinant putrescine transcarbamylase and agmatine deiminase and a snapshot of agmatine deiminase catalyzing its reaction (2007), J. Bacteriol., 189, 1254-1265.
[Galkin 2010] Galkin, A.; Kulakova, L.; Wu, R.; Nash, T.E.; Dunaway-Mariano, D.; Herzberg, O. X-ray structure and characterization of carbamate kinase from the human parasite Giardia lamblia (2010), Acta Crystallogr. Sect. F, 66, 386-390.
[Massant 2004] Massant, J.; Glansdorff, N. Metabolic channelling of carbamoyl phosphate in the hyperthermophilic archaeon Pyrococcus furiosus: dynamic enzyme-enzyme interactions involved in the formation of the channelling complex (2004), Biochem. Soc. Trans., 32, 306-309.
[Hering 2013] Hering, S.; Sieg, A.; Kreikemeyer, B.; Fiedler, T. Kinetic characterization of arginine deiminase and carbamate kinase from Streptococcus pyogenes M49 (2013), Protein Expr. Purif., 91, 61-68.
[Galkin 2014] Galkin, A.; Kulakova, L.; Lim, K.; Chen, C.Z.; Zheng, W.; Turko, I.V.; Herzberg, O. Structural basis for inactivation of Giardia lamblia carbamate kinase by disulfiram (2014), J. Biol. Chem., 289, 10502-10509.
[Lim 2013] Lim, K.; Kulakova, L.; Galkin, A.; Herzberg, O. Crystal structures of carbamate kinase from Giardia lamblia bound with citric acid and AMP-PNP (2013), PLoS ONE, 8, e64004.
[Massant 2002] Massant, J.; Verstreken, P.; Durbec, V.; Kholti, A.; Legrain, C.; Beeckmans, S.; Cornelis, P.; Glansdorff, N. Metabolic channeling of carbamoyl phosphate, a thermolabile intermediate Evidence for physical interaction between carbamate kinase-like carbamoyl-phosphate synthetase and ornithine carbamoyltransferase from the hyperthermophile Pyrococcus furiosus (2002), J. Biol. Chem., 277, 18517-18522 .
[Hennessy 2018] Hennessy, J.E.; Latter, M.J.; Fazelinejad, S.; Philbrook, A.; Bartkus, D.M.; Kim, H.K.; Onagi, H.; Oakeshott, J.G.; Scott, C.; Alissandratos, A.; Easton, C.J. Hyperthermophilic carbamate kinase stability and anabolic in vitro activity at alkaline pH (2018), Appl. Environ. Microbiol., 84, e02250-17 .
[Shi 2018] Shi, D.; Caldovic, L.; Tuchman, M. Sources and fates of carbamyl phosphate a labile energy-rich molecule with multiple facets (2018), Biology, 7, 34 .
[Shaikh 2016] Shaikh, S.; Aaqil, H.; Rizvi, S.; Shakil, S.; Abuzenadah, A.; Gupta, P.; Saxena, S.; Tiwari, R.; Kumar, A. Comparative inhibition study of compounds identified in the methanolic extract of Apamarga Kshara against Trichomonas vaginalis carbamate kinase (TvCK) an enzoinformatics approach (2016), Interdiscip. Sci. Comput. Life Sci., 8, 357-365 .